Pathway figure: Exploiting the head and neck cancer oncogenome: Widespread PI3K-mTOR pathway alterations and novel molecular targets
Paper: Exploiting the head and neck cancer oncogenome: Widespread PI3K-mTOR pathway alterations and novel molecular targets. Ramiro Iglesias-Bartolome, et al. Cancer Discov. 2013 Jul;3(7):722-725. PMC4348071, F1
Text mining of the figure suggests these Homo sapiens genes: FAT1, EGFR, PIK3CA, NOTCH1, NOTCH2, NUMB, PTEN, PDK1, TP63, TSC2, RHEB, RICTOR, TSC1, MTOR, CDKN2A, CCND1, RPS6KB2

Caption: Despite the remarkable complexity of genomic alterations found in HNSCC, most of them fall within few major driver-signaling pathways. Alterations found in each key gene are shown. Copy loss refers to homozygous and heterozygous gene deletion. Data were extracted from the publicly available TCGA (The Cancer Genome Atlas) consortium (http://cancergenome.nih.gov/), HNSCC provisional dataset containing CNA, mutational and gene expression data from 295 HNSCC samples.
